A mathematical model

309. L-ALPHA-ALANINE_bm_tx: x_L-ALPHA-ALANINE <=> L-ALPHA-ALANINE_Cyto
310. L-ASPARTATE-OXID-RXN_Cyto: L-ASPARTATE_Cyto + OXYGEN-MOLECULE_Cyto => IMINOASPARTATE_Cyto + PROTON_Cyto + HYDROGEN-PEROXIDE_Cyto
311. L-ASPARTATE_bm_tx: x_L-ASPARTATE <=> L-ASPARTATE_Cyto
312. L-LACTATE-DEHYDROGENASE-RXN_Cyto: PYRUVATE_Cyto + NADH_Cyto + PROTON_Cyto => NAD_Cyto + L-LACTATE_Cyto
313. L-LACTATE-DEHYDROGENASE-RXN_Mito: NAD_Mito + L-LACTATE_Mito <=> PROTON_Mito + NADH_Mito + PYRUVATE_Mito
314. LACTATE_Cyto_tx: D-LACTATE_Cyto => x_LACTATE
315. LCYSDESULF-RXN_Cyto: WATER + CYS_Cyto => PYRUVATE_Cyto + AMMONIUM_Cyto + HS_Cyto
316. LEU_Plas_tx: LEU_Cyto <=> LEU_Plas
317. LEU_bm_tx: x_LEU <=> LEU_Cyto
318. LINOLEIC_ACID_Plas_tx: LINOLEIC_ACID_Cyto <=> LINOLEIC_ACID_Plas
319. LINOLEIC_ACID_bm_tx: x_LINOLEIC_ACID <=> LINOLEIC_ACID_Cyto
320. LUMAZINESYN-RXN_Cyto: DIHYDROXY-BUTANONE-P_Cyto + AMINO-RIBOSYLAMINO-1H-3H-PYR-DIONE_Cyto => Pi_Cyto + DIMETHYL-D-RIBITYL-LUMAZINE_Cyto + PROTON_Cyto + 2 WATER
321. LYS_bm_tx: x_LYS <=> LYS_Cyto
322. LightCyc_Plas: 6 PROTON_Plas + 14 Photon_Plas + 6 ADP_Plas + 6 Pi_Plas => 6 ATP_Plas + 6 WATER
323. LightNonCyc_Plas: PROTON_Plas + 14 Photon_Plas + 4.5 ADP_Plas + 3.5 NADP_Plas + 4.5 Pi_Plas => 4.5 ATP_Plas + 3.5 NADPH_Plas + WATER + 1.75 OXYGEN-MOLECULE_Plas
324. MALATE-DEH-RXN_Mito: MAL_Mito + NAD_Mito <=> PROTON_Mito + NADH_Mito + OXALACETIC_ACID_Mito
325. MALIC-NAD-RXN_Mito: MAL_Mito + NAD_Mito => CARBON-DIOXIDE_Mito + NADH_Mito + PYRUVATE_Mito
326. MALSYN-RXN_Mito: WATER + ACETYL-COA_Mito + GLYOX_Mito => PROTON_Mito + MAL_Mito + CO-A_Mito
327. MALSYN-RXN_Pero: ACETYL-COA_Pero + WATER + GLYOX_Pero => PROTON_Pero + MAL_Pero + CO-A_Pero
328. MAL_Mito_tx: 2 PROTON_Cyto + MAL_Cyto <=> 2 PROTON_Mito + MAL_Mito
329. MAL_Pero_tx: MAL_Cyto <=> MAL_Pero
330. MAL_Plas_tx: 2 PROTON_Cyto + MAL_Cyto <=> 2 PROTON_Plas + MAL_Plas
331. MANNITOL-1-PHOSPHATASE-RXN_Cyto: WATER + MANNITOL-1P_Cyto => Pi_Cyto + MANNITOL_Cyto
332. MANNITOL_bm_tx: x_MANNITOL <=> MANNITOL_Cyto
333. MANNOSE-6-PHOSPHATE-6-REDUCTASE-RXN_Cyto: NADPH_Cyto + PROTON_Cyto + MANNOSE-6P_Cyto => MANNITOL-1P_Cyto + NADP_Cyto
334. MANNOSE_bm_tx: x_MANNOSE <=> GDP-MANNOSE_Cyto
335. MANNPISOM-RXN_Cyto: MANNOSE-6P_Cyto <=> FRUCTOSE-6P_Cyto
336. METHENYLTHFCYCLOHYDRO-RXN_Cyto: WATER + 5-10-METHENYL-THF_Cyto <=> PROTON_Cyto + 10-FORMYL-THF_Cyto
337. METHENYLTHFCYCLOHYDRO-RXN_Mito: WATER + 5-10-METHENYL-THF_Mito <=> PROTON_Mito + 10-FORMYL-THF_Mito
338. METHYLENETHFDEHYDROG-NADP-RXN_Cyto: NADP_Cyto + METHYLENE-THF_Cyto <=> NADPH_Cyto + 5-10-METHENYL-THF_Cyto
339. METHYLENETHFDEHYDROG-NADP-RXN_Mito: NADP_Mito + METHYLENE-THF_Mito <=> 5-10-METHENYL-THF_Mito + NADPH_Mito
340. METHYLMALONYL-COA-MUT-RXN_Cyto: METHYL-MALONYL-COA_Cyto <=> SUC-COA_Cyto
341. MET_bm_tx: x_MET <=> MET_Cyto
342. MEVALONATE-KINASE-RXN_Plas: MEVALONATE_Plas + ATP_Plas => ADP_Plas + PROTON_Plas + CPD-499_Plas
343. MG+2_Cyto_tx: ATP_Cyto + WATER + x_MG+2 => Pi_Cyto + PROTON_Cyto + MG+2_Cyto + ADP_Cyto
344. MG+2_Plas_tx: MG+2_Cyto <=> MG+2_Plas
345. N-ACETYLGLUTPREDUCT-RXN_Plas: CPD-469_Plas + NADP_Plas + Pi_Plas <=> PROTON_Plas + N-ACETYL-GLUTAMYL-P_Plas + NADPH_Plas
346. N-ACETYLTRANSFER-RXN_Plas: ACETYL-COA_Plas + GLT_Plas <=> PROTON_Plas + ACETYL-GLU_Plas + CO-A_Plas
347. NAD-SYNTH-GLN-RXN_Cyto: GLN_Cyto + ATP_Cyto + DEAMIDO-NAD_Cyto + WATER => PROTON_Cyto + GLT_Cyto + AMP_Cyto + NAD_Cyto + PPI_Cyto
348. NADPYROPHOSPHAT-RXN_Cyto: WATER + NAD_Cyto => NICOTINAMIDE_NUCLEOTIDE_Cyto + AMP_Cyto + 2 PROTON_Cyto
349. NH4_Cyto_tx: x_AMMONIUM <=> AMMONIUM_Cyto
350. NH4_Mito_tx: AMMONIUM_Cyto <=> AMMONIUM_Mito
351. NH4_Pero_tx: AMMONIUM_Cyto <=> AMMONIUM_Pero
352. NH4_Plas_tx: AMMONIUM_Cyto <=> AMMONIUM_Plas
353. NIACINAMIDE_bm_tx: x_NIACINAMIDE <=> NIACINAMIDE_Cyto
354. NICONUCADENYLYLTRAN-RXN_Cyto: ATP_Cyto + NICOTINATE_NUCLEOTIDE_Cyto + PROTON_Cyto => DEAMIDO-NAD_Cyto + PPI_Cyto
355. NICOTINATEPRIBOSYLTRANS-RXN_Cyto: NIACINE_Cyto + ATP_Cyto + WATER + PRPP_Cyto => Pi_Cyto + NICOTINATE_NUCLEOTIDE_Cyto + ADP_Cyto + PPI_Cyto
356. NITRATE-REDUCTASE-NADH-RXN_Cyto: NITRATE_Cyto + PROTON_Cyto + NADH_Cyto => NITRITE_Cyto + WATER + NAD_Cyto
357. NMNNUCLEOSID-RXN_Cyto: WATER + NICOTINAMIDE_NUCLEOTIDE_Cyto => RIBOSE-5P_Cyto + PROTON_Cyto + NIACINAMIDE_Cyto
358. NO2_Plas_tx: NITRITE_Cyto <=> NITRITE_Plas
359. NO3_Cyto_tx: ATP_Cyto + x_NITRATE + WATER => Pi_Cyto + NITRATE_Cyto + PROTON_Cyto + ADP_Cyto
360. O-SUCCHOMOSERLYASE-RXN_Cyto: O-SUCCINYL-L-HOMOSERINE_Cyto + CYS_Cyto => L-CYSTATHIONINE_Cyto + PROTON_Cyto + SUC_Cyto
361. O2_Cyto_tx: x_OXYGEN-MOLECULE <=> OXYGEN-MOLECULE_Cyto
362. O2_Mito_tx: OXYGEN-MOLECULE_Cyto <=> OXYGEN-MOLECULE_Mito
363. O2_Pero_tx: OXYGEN-MOLECULE_Cyto <=> OXYGEN-MOLECULE_Pero
364. O2_Plas_tx: OXYGEN-MOLECULE_Cyto <=> OXYGEN-MOLECULE_Plas
365. OAA_Mito_tx: OXALACETIC_ACID_Cyto <=> OXALACETIC_ACID_Mito
366. OAA_Plas_tx: OXALACETIC_ACID_Cyto <=> OXALACETIC_ACID_Plas
367. OHMETHYLBILANESYN-RXN_Plas: WATER + 4 PORPHOBILINOGEN_Plas => HYDROXYMETHYLBILANE_Plas + 4 AMMONIUM_Plas
368. ORNCARBAMTRANSFER-RXN_Mito: CARBAMOYL-P_Mito + L-ORNITHINE_Mito <=> PROTON_Mito + Pi_Mito + L-CITRULLINE_Mito
369. ORNITHINE-CYCLODEAMINASE-RXN_Cyto: L-ORNITHINE_Cyto => AMMONIUM_Cyto + PRO_Cyto
370. ORNITHINE-GLU-AMINOTRANSFORASE-RXN_Cyto: 2-KETOGLUTARATE_Cyto + L-ORNITHINE_Cyto => L-GLUTAMATE_GAMMA-SEMIALDEHYDE_Cyto + GLT_Cyto
371. ORNITHINE-GLU-AMINOTRANSFORASE-RXN_Mito: L-ORNITHINE_Mito + 2-KETOGLUTARATE_Mito => GLT_Mito + L-GLUTAMATE_GAMMA-SEMIALDEHYDE_Mito
372. ORNITHINE-GLU-AMINOTRANSFORASE-RXN_Plas: L-ORNITHINE_Plas + 2-KETOGLUTARATE_Plas => GLT_Plas + L-GLUTAMATE_GAMMA-SEMIALDEHYDE_Plas
373. ORNITHINE_Mito_tx: L-ORNITHINE_Cyto <=> L-ORNITHINE_Mito
374. ORNITHINE_Plas_tx: L-ORNITHINE_Cyto <=> L-ORNITHINE_Plas
375. OROPRIBTRANS-RXN_Cyto: OROTIDINE-5-PHOSPHATE_Cyto + PPI_Cyto <=> OROTATE_Cyto + PRPP_Cyto
376. OROTPDECARB-RXN_Cyto: PROTON_Cyto + OROTIDINE-5-PHOSPHATE_Cyto => CARBON-DIOXIDE_Cyto + UMP_Cyto
377. PABASYN-RXN_Cyto: CHORISMATE_Cyto + GLN_Cyto <=> 4-AMINO-4-DEOXYCHORISMATE_Cyto + GLT_Cyto
378. PABASYN-RXN_Plas: GLN_Plas + CHORISMATE_Plas <=> GLT_Plas + 4-AMINO-4-DEOXYCHORISMATE_Plas
379. PALMITATE_Plas_tx: PALMITATE_Cyto <=> PALMITATE_Plas
380. PALMITATE_bm_tx: x_PALMITATE <=> PALMITATE_Cyto
381. PEPCARBOX-RXN_Cyto: HCO3_Cyto + PHOSPHO-ENOL-PYRUVATE_Cyto => Pi_Cyto + OXALACETIC_ACID_Cyto
382. PEPCARBOX-RXN_Mito: HCO3_Mito + PHOSPHO-ENOL-PYRUVATE_Mito => OXALACETIC_ACID_Mito + Pi_Mito
383. PEPCARBOXYKIN-RXN_Mito: OXALACETIC_ACID_Mito + ATP_Mito => PHOSPHO-ENOL-PYRUVATE_Mito + ADP_Mito + CARBON-DIOXIDE_Mito
384. PEPDEPHOS-RXN_Cyto: PROTON_Cyto + PHOSPHO-ENOL-PYRUVATE_Cyto + ADP_Cyto => PYRUVATE_Cyto + ATP_Cyto
385. PEPDEPHOS-RXN_Mito: PROTON_Mito + ADP_Mito + PHOSPHO-ENOL-PYRUVATE_Mito => PYRUVATE_Mito + ATP_Mito
386. PEPDEPHOS-RXN_Plas: PHOSPHO-ENOL-PYRUVATE_Plas + ADP_Plas + PROTON_Plas => PYRUVATE_Plas + ATP_Plas
387. PGLUCONDEHYDRAT-RXN_Mito: CPD-2961_Mito => WATER + 2-KETO-3-DEOXY-6-P-GLUCONATE_Mito
388. PGLYCDEHYDROG-RXN_Mito: G3P_Mito + NAD_Mito <=> PROTON_Mito + NADH_Mito + 3-P-HYDROXYPYRUVATE_Mito
389. PHEAMINOTRANS-RXN_Plas: GLT_Plas + PHENYL-PYRUVATE_Plas <=> PHE_Plas + 2-KETOGLUTARATE_Plas
390. PHENYLALANINE-4-MONOOXYGENASE-RXN_Cyto: TETRA-H-BIOPTERIN_Cyto + PHE_Cyto + OXYGEN-MOLECULE_Cyto => CPD-5881_Cyto + TYR_Cyto
391. PHE_Plas_tx: PHE_Cyto <=> PHE_Plas
392. PHE_bm_tx: x_PHE <=> PHE_Cyto
393. PHOSACETYLTRANS-RXN_Cyto: ACETYL-P_Cyto + CO-A_Cyto <=> Pi_Cyto + ACETYL-COA_Cyto
394. PHOSGLYPHOS-RXN_Cyto: G3P_Cyto + ATP_Cyto <=> DPG_Cyto + ADP_Cyto
395. PHOSGLYPHOS-RXN_Mito: G3P_Mito + ATP_Mito <=> ADP_Mito + DPG_Mito
396. PHOSGLYPHOS-RXN_Plas: ATP_Plas + G3P_Plas <=> ADP_Plas + DPG_Plas
397. PHOSMANMUT-RXN_Cyto: MANNOSE-1P_Cyto <=> MANNOSE-6P_Cyto
398. PHOSPHATE_Cyto_tx: ATP_Cyto + WATER + 2 x_Pi => 2 Pi_Cyto + PROTON_Cyto + ADP_Cyto
399. PHOSPHATE_Mito_tx: Pi_Cyto + PROTON_Mito <=> PROTON_Cyto + Pi_Mito
400. PHOSPHATE_Plas_tx: Pi_Cyto + PROTON_Plas <=> PROTON_Cyto + Pi_Plas
401. PHOSPHO-ENOL-PYRUVATE_Plas_tx: PHOSPHO-ENOL-PYRUVATE_Cyto + Pi_Plas <=> PHOSPHO-ENOL-PYRUVATE_Plas + Pi_Cyto
402. PHOSPHOGLUCMUT-RXN_Cyto: GLC-6-P_Cyto <=> GLC-1-P_Cyto
403. PHOSPHOGLUCMUT-RXN_Plas: GLC-6-P_Plas <=> GLC-1-P_Plas
404. PHOSPHOKETOLASE-RXN_Cyto: Pi_Cyto + XYLULOSE-5-PHOSPHATE_Cyto => WATER + GAP_Cyto + ACETYL-P_Cyto
405. PHOSPHOMEVALONATE-KINASE-RXN_Plas: ATP_Plas + CPD-499_Plas => ADP_Plas + CPD-641_Plas
406. PHOSPHORIBULOKINASE-RXN_Plas: ATP_Plas + RIBULOSE-5P_Plas => PROTON_Plas + ADP_Plas + D-RIBULOSE-15-P2_Plas
407. PORPHOBILSYNTH-RXN_Plas: 2 5-AMINO-LEVULINATE_Plas => 2 WATER + PORPHOBILINOGEN_Plas + PROTON_Plas
408. PRAISOM-RXN_Cyto: N-5-PHOSPHORIBOSYL-ANTHRANILATE_Cyto => CARBOXYPHENYLAMINO-DEOXYRIBULOSE-P_Cyto
409. PREPHENATE-DEHYDROGENASE-NADP+-RXN_Plas: PREPHENATE_Plas + NADP_Plas <=> CARBON-DIOXIDE_Plas + P-HYDROXY-PHENYLPYRUVATE_Plas + NADPH_Plas
410. PREPHENATEDEHYDRAT-RXN_Plas: PREPHENATE_Plas + PROTON_Plas => WATER + CARBON-DIOXIDE_Plas + PHENYL-PYRUVATE_Plas
411. PRIBFAICARPISOM-RXN_Cyto: PHOSPHORIBOSYL-FORMIMINO-AICAR-P_Cyto => PHOSPHORIBULOSYL-FORMIMINO-AICAR-P_Cyto
412. PROLINE-MULTI_Mito: PROTON_Mito + GLT_Mito + ATP_Mito + NADPH_Mito => NADP_Mito + Pi_Mito + ADP_Mito + L-GLUTAMATE_GAMMA-SEMIALDEHYDE_Mito
413. PROPIONYL-COA-CARBOXY-RXN_Cyto: ATP_Cyto + PROPIONYL-COA_Cyto + HCO3_Cyto => Pi_Cyto + PROTON_Cyto + D-METHYL-MALONYL-COA_Cyto + ADP_Cyto
414. PROTON_Cyto_tx: x_PROTON <=> PROTON_Cyto
415. PROTON_Mito_tx: PROTON_Cyto <=> PROTON_Mito
416. PROTON_Pero_tx: PROTON_Cyto <=> PROTON_Pero
417. PROTON_Plas_tx: PROTON_Cyto <=> PROTON_Plas
418. PROTOPORGENOXI-RXN_Plas: 3 OXYGEN-MOLECULE_Plas + PROTOPORPHYRINOGEN_Plas => PROTOPORPHYRIN_IX_Plas + 3 HYDROGEN-PEROXIDE_Plas
419. PRO_bm_tx: x_PRO <=> PRO_Cyto
420. PRPPAMIDOTRANS-RXN_Cyto: GLT_Cyto + 5-P-BETA-D-RIBOSYL-AMINE_Cyto + PPI_Cyto <=> WATER + PRPP_Cyto + GLN_Cyto
421. PRPPSYN-RXN_Cyto: RIBOSE-5P_Cyto + ATP_Cyto => PRPP_Cyto + AMP_Cyto + PROTON_Cyto
422. PRTRANS-RXN_Cyto: N-5-PHOSPHORIBOSYL-ANTHRANILATE_Cyto + PPI_Cyto <=> ANTHRANILATE_Cyto + PRPP_Cyto
423. PSERTRANSAM-RXN_Cyto: 3-P-SERINE_Cyto + 2-KETOGLUTARATE_Cyto <=> 3-P-HYDROXYPYRUVATE_Cyto + GLT_Cyto
424. PSERTRANSAM-RXN_Mito: 2-KETOGLUTARATE_Mito + 3-P-SERINE_Mito <=> 3-P-HYDROXYPYRUVATE_Mito + GLT_Mito
425. PSERTRANSAM-RXN_Plas: 2-KETOGLUTARATE_Plas + 3-P-SERINE_Plas <=> GLT_Plas + 3-P-HYDROXYPYRUVATE_Plas
426. PYRIMSYN1-RXN_Cyto: 5-PHOSPHORIBOSYL-5-AMINOIMIDAZOLE_Cyto + S-ADENOSYLMETHIONINE_Cyto => FORMATE_Cyto + AMINO-HYDROXYMETHYL-METHYL-PYR-P_Cyto + 3 PROTON_Cyto + MET_Cyto + CH33ADO_Cyto + CARBON-MONOXIDE_Cyto
427. PYRIMSYN3-RXN_Cyto: AMINO-HYDROXYMETHYL-METHYL-PYR-P_Cyto + ATP_Cyto => ADP_Cyto + AMINO-HYDROXYMETHYL-METHYLPYRIMIDINE-PP_Cyto
428. PYRROLINECARBDEHYDROG-RXN_Mito: NAD_Mito + 2 WATER + L-DELTA1-PYRROLINE_5-CARBOXYLATE_Mito <=> PROTON_Mito + GLT_Mito + NADH_Mito
429. PYRROLINECARBREDUCT-RXN-(NAD)_Cyto: NADH_Cyto + L-DELTA1-PYRROLINE_5-CARBOXYLATE_Cyto + 2 PROTON_Cyto => NAD_Cyto + PRO_Cyto
430. PYRROLINECARBREDUCT-RXN-(NADP)_Cyto: NADPH_Cyto + L-DELTA1-PYRROLINE_5-CARBOXYLATE_Cyto + 2 PROTON_Cyto => NADP_Cyto + PRO_Cyto
431. PYRROLINECARBREDUCT-RXN-(NADP)_Plas: 2 PROTON_Plas + L-DELTA1-PYRROLINE_5-CARBOXYLATE_Plas + NADPH_Plas => PRO_Plas + NADP_Plas
432. PYRUVATE-CARBOXYLASE-RXN_Mito: PYRUVATE_Mito + HCO3_Mito + ATP_Mito => PROTON_Mito + Pi_Mito + ADP_Mito + OXALACETIC_ACID_Mito
433. PYRUVATE-CARBOXYLASE-RXN_Plas: HCO3_Plas + ATP_Plas + PYRUVATE_Plas => PROTON_Plas + OXALACETIC_ACID_Plas + ADP_Plas + Pi_Plas
434. PYRUVATEDECARB-RXN_Mito: PROTON_Mito + PYRUVATE_Mito + LIPOAMIDE_Mito => S-ACETYLDIHYDROLIPOAMIDE_Mito + CARBON-DIOXIDE_Mito
435. PYRUVATEORTHOPHOSPHATE-DIKINASE-RXN_Plas: ATP_Plas + PYRUVATE_Plas + Pi_Plas => PPI_Plas + PROTON_Plas + PHOSPHO-ENOL-PYRUVATE_Plas + AMP_Plas
436. PYRUVATE_Mito_tx: PYRUVATE_Cyto <=> PYRUVATE_Mito
437. PYRUVATE_Plas_tx: PYRUVATE_Cyto <=> PYRUVATE_Plas
438. PYRUVDEH-RXN_Mito: PYRUVATE_Mito + NAD_Mito + CO-A_Mito => CARBON-DIOXIDE_Mito + NADH_Mito + ACETYL-COA_Mito
439. Photon_tx: x_Photon => Photon_Plas
440. QUINOLINATE-SYNTHA-RXN_Cyto: IMINOASPARTATE_Cyto + DIHYDROXY-ACETONE-PHOSPHATE_Cyto => 2 WATER + Pi_Cyto + QUINOLINATE_Cyto
441. QUINOPRIBOTRANS-RXN_Cyto: 2 PROTON_Cyto + QUINOLINATE_Cyto + PRPP_Cyto => CARBON-DIOXIDE_Cyto + NICOTINATE_NUCLEOTIDE_Cyto + PPI_Cyto
442. RIB5PISOM-RXN_Plas: RIBOSE-5P_Plas <=> RIBULOSE-5P_Plas
443. RIBOFLAVIN-SYN-RXN_Cyto: 2 DIMETHYL-D-RIBITYL-LUMAZINE_Cyto + PROTON_Cyto => AMINO-RIBOSYLAMINO-1H-3H-PYR-DIONE_Cyto + RIBOFLAVIN_Cyto
444. RIBOFLAVINKIN-RXN_Cyto: RIBOFLAVIN_Cyto + ATP_Cyto => FMN_Cyto + PROTON_Cyto + ADP_Cyto
445. RIBOFLAVINSYNDEAM-RXN_Cyto: WATER + PROTON_Cyto + DIAMINO-OH-PHOSPHORIBOSYLAMINO-PYR_Cyto => CPD-602_Cyto + AMMONIUM_Cyto
446. RIBOFLAVINSYNREDUC-RXN_Cyto: CPD-602_Cyto + NADPH_Cyto + PROTON_Cyto => NADP_Cyto + CPD-1086_Cyto
447. RIBOFLAVIN_bm_tx: x_RIBOFLAVIN <=> RIBOFLAVIN_Cyto
448. RIBOPHOSPHAT-RXN_Cyto: WATER + CPD-1086_Cyto => Pi_Cyto + AMINO-RIBOSYLAMINO-1H-3H-PYR-DIONE_Cyto
449. RIBOSE-5P_Plas_tx: RIBOSE-5P_Cyto + Pi_Plas <=> Pi_Cyto + RIBOSE-5P_Plas
450. RIBULOSE-BISPHOSPHATE-CARBOXYLASE-RXN_Plas: WATER + CARBON-DIOXIDE_Plas + D-RIBULOSE-15-P2_Plas => 2 PROTON_Plas + 2 G3P_Plas
451. RIBULP3EPIM-RXN_Cyto: XYLULOSE-5-PHOSPHATE_Cyto <=> RIBULOSE-5P_Cyto
452. RIBULP3EPIM-RXN_Plas: XYLULOSE-5-PHOSPHATE_Plas <=> RIBULOSE-5P_Plas
453. RXN-11354_Plas: CPD-7535_Plas => CPD-7526_Plas
454. RXN-11356_Plas: PLASTOQUINONE_Plas + CPD-7526_Plas => PLASTOQUINOL_Plas + CPD-7524_Plas
455. RXN-11357_Plas: CPD-7524_Plas + PLASTOQUINONE_Plas => PLASTOQUINOL_Plas + CPD-7496_Plas
456. RXN-11402_Plas: NEUROSPORENE_Plas <=> 2 PROTON_Cyto + CPD1F-114_Plas
457. RXN-12195_Cyto: WATER + CTP_Cyto => Pi_Cyto + PROTON_Cyto + CDP_Cyto
458. RXN-12198_Cyto: WATER + CDP_Cyto => Pi_Cyto + PROTON_Cyto + CMP_Cyto
459. RXN-12243_Plas: CPD-12321_Plas + PLASTOQUINONE_Plas => PLASTOQUINOL_Plas + CPD-13171_Plas
460. RXN-12244_Plas: CPD-13171_Plas + PLASTOQUINONE_Plas => PLASTOQUINOL_Plas + CPD-7535_Plas
461. RXN-14187_Cyto: WATER + DCDP_Cyto => DCMP_Cyto + Pi_Cyto + PROTON_Cyto
462. RXN-1882_Cyto: GDP-MANNOSE_Cyto <=> GDP-L-GALACTOSE_Cyto
463. RXN-1884_Cyto: L-GALACTOSE_Cyto + NAD_Cyto => CPD-330_Cyto + PROTON_Cyto + NADH_Cyto
464. RXN-2541_Plas: PROTON_Plas + HOMOGENTISATE_Plas + PHYTYL-PYROPHOSPHATE_Plas => PPI_Plas + CARBON-DIOXIDE_Plas + MPBQ_Plas
465. RXN-2542_Plas: S-ADENOSYLMETHIONINE_Plas + MPBQ_Plas => PROTON_Plas + ADENOSYL-HOMO-CYS_Plas + DMPBQ_Plas
466. RXN-2543_Plas: DMPBQ_Plas => GAMA-TOCOPHEROL_Plas
467. RXN-3521_Plas: 2 PROTON_Plas + HYDROGEN-PEROXIDE_Plas + 2 ASCORBATE_Plas => 2 WATER + 2 CPD-318_Plas
468. RXN-3523_Plas: 2 CPD-318_Plas => PROTON_Plas + ASCORBATE_Plas + L-DEHYDRO-ASCORBATE_Plas
469. RXN-5282_Plas: PROTON_Plas + NADPH_Plas + MG-PROTOPORPHYRIN-MONOMETHYL-ESTER_Plas + OXYGEN-MOLECULE_Plas => WATER + 13-HYDROXY-MAGNESIUM-PROTOPORP_Plas + NADP_Plas
470. RXN-5283_Plas: PROTON_Plas + NADPH_Plas + 13-HYDROXY-MAGNESIUM-PROTOPORP_Plas + OXYGEN-MOLECULE_Plas => 2 WATER + 131-OXO-MAGNESIUM-PROTOPORPHYRIN-IX-13-M_Plas + NADP_Plas
471. RXN-5284_Plas: NADPH_Plas + 131-OXO-MAGNESIUM-PROTOPORPHYRIN-IX-13-M_Plas + OXYGEN-MOLECULE_Plas => DIVINYL-PROTOCHLOROPHYLLIDE-A_Plas + 2 WATER + NADP_Plas
472. RXN-6182_Cyto: FRUCTOSE-6P_Cyto <=> GLC-6-P_Cyto
473. RXN-6182_Mito: FRUCTOSE-6P_Mito <=> GLC-6-P_Mito
474. RXN-6182_Plas: FRUCTOSE-6P_Plas <=> GLC-6-P_Plas
475. RXN-7658_Plas: PROTON_Plas + GERANYLGERANYL-PP_Plas + NADPH_Plas => NADP_Plas + CPD-7002_Plas
476. RXN-7659_Plas: PROTON_Plas + NADPH_Plas + CPD-7002_Plas => CPD-7003_Plas + NADP_Plas
477. RXN-7660_Plas: CPD-7003_Plas + PROTON_Plas + NADPH_Plas => PHYTYL-PYROPHOSPHATE_Plas + NADP_Plas
478. RXN-7663_Plas: PROTON_Plas + GERANYLGERANYL-PP_Plas + CHLOROPHYLLIDE-A_Plas => PPI_Plas + CPD-7005_Plas
479. RXN-7664_Plas: PROTON_Plas + NADPH_Plas + CPD-7005_Plas => NADP_Plas + CPD-7004_Plas
480. RXN-7665_Plas: PROTON_Plas + NADPH_Plas + CPD-7004_Plas => NADP_Plas + CPD-7006_Plas
481. RXN-7666_Plas: PROTON_Plas + NADPH_Plas + CPD-7006_Plas => NADP_Plas + CHLOROPHYLL-A_Plas
482. RXN-7737_Cyto: LL-DIAMINOPIMELATE_Cyto + 2-KETOGLUTARATE_Cyto <=> DELTA1-PIPERIDEINE-2-6-DICARBOXYLATE_Cyto + GLT_Cyto + PROTON_Cyto + WATER
483. RXN-7774_Mito: PROTON_Mito + 2-KETOGLUTARATE_Mito => SUCC-S-ALD_Mito + CARBON-DIOXIDE_Mito
484. RXN-7800_Plas: CPD-7100_Plas + PROTON_Plas => 2K-4CH3-PENTANOATE_Plas + CARBON-DIOXIDE_Plas
485. RXN-7886_Plas: 2 OXYGEN-MOLECULE_Plas + CPD1F-133_Plas => CPD-7202_Plas + 2 CPD-7203_Plas
486. RXN-7968-(NADP)_Plas: PROTON_Plas + 3-DEHYDRO-SHIKIMATE_Plas + NADPH_Plas => SHIKIMATE_Plas + NADP_Plas
487. RXN-7978-(NADP)_Plas: PROTON_Plas + CPD1F-130_Plas + NADPH_Plas + OXYGEN-MOLECULE_Plas => CPD1F-131_Plas + WATER + NADP_Plas
488. RXN-7979-(NADP)_Plas: PROTON_Plas + CPD1F-131_Plas + NADPH_Plas + OXYGEN-MOLECULE_Plas => CPD1F-133_Plas + WATER + NADP_Plas
489. RXN-7984_Plas: PROTON_Plas + ASCORBATE_Plas + CPD1F-133_Plas => CPD1F-131_Plas + WATER + L-DEHYDRO-ASCORBATE_Plas
490. RXN-7985_Plas: PROTON_Plas + ASCORBATE_Plas + CPD1F-131_Plas => CPD1F-130_Plas + WATER + L-DEHYDRO-ASCORBATE_Plas
491. RXN-8022_Plas: 3 PROTON_Plas + OXYGEN-MOLECULE_Plas + NADP_Plas + CPD1F-98_Plas => NADPH_Plas + NEUROSPORENE_Plas + 2 WATER
492. RXN-8023_Plas: 3 PROTON_Plas + CPD-12321_Plas + OXYGEN-MOLECULE_Plas + NADP_Plas => NADPH_Plas + CPD-7408_Plas + 2 WATER
493. RXN-8024_Plas: 3 PROTON_Plas + CPD-7408_Plas + OXYGEN-MOLECULE_Plas + NADP_Plas => NADPH_Plas + 2 WATER + CPD1F-98_Plas
494. RXN-8025_Plas: PROTON_Plas + NADPH_Plas + CPD1F-129_Plas + OXYGEN-MOLECULE_Plas => CPD-7409_Plas + WATER + NADP_Plas
495. RXN-8026_Plas: PROTON_Plas + NADPH_Plas + CPD-7409_Plas + OXYGEN-MOLECULE_Plas => CPD1F-130_Plas + WATER + NADP_Plas
496. RXN-8991_Plas: WATER + CPD-9451_Plas => 2-D-THREO-HYDROXY-3-CARBOXY-ISOCAPROATE_Plas
497. RXN-961_Plas: OXYGEN-MOLECULE_Plas + D-RIBULOSE-15-P2_Plas => 2 PROTON_Plas + G3P_Plas + CPD-67_Plas
498. RXN-969_Pero: GLYCOLLATE_Pero + OXYGEN-MOLECULE_Pero => GLYOX_Pero + HYDROGEN-PEROXIDE_Pero
499. RXN-MG-PROTOPORPHYRIN-METHYLESTER-SYN_Plas: S-ADENOSYLMETHIONINE_Plas + MG-PROTOPORPHYRIN_Plas => ADENOSYL-HOMO-CYS_Plas + MG-PROTOPORPHYRIN-MONOMETHYL-ESTER_Plas
500. RXN0-1461_Plas: 2 PROTON_Plas + OXYGEN-MOLECULE_Plas + COPROPORPHYRINOGEN_III_Plas => 2 CARBON-DIOXIDE_Plas + 2 WATER + PROTOPORPHYRINOGEN_Plas
501. RXN0-2301_Cyto: ISOVALERYL-COA_Cyto + NAD_Cyto => NADH_Cyto + PROTON_Cyto + 3-METHYL-CROTONYL-COA_Cyto
502. RXN0-302_Plas: 2-PHOSPHO-4-CYTIDINE-5-DIPHOSPHO-2-C-MET_Plas => 2C-METH-D-ERYTHRITOL-CYCLODIPHOSPHATE_Plas + CMP_Plas
503. RXN0-384_Cyto: WATER + DATP_Cyto => PROTON_Cyto + DAMP_Cyto + PPI_Cyto
504. RXN0-385_Cyto: WATER + DGTP_Cyto => PROTON_Cyto + DGMP_Cyto + PPI_Cyto
505. RXN0-5114_Mito: WATER + 3-P-SERINE_Mito => SER_Mito + Pi_Mito
506. RXN0-5224_Cyto: PROTON_Cyto + HCO3_Cyto => WATER + CARBON-DIOXIDE_Cyto
507. RXN0-5224_Mito: PROTON_Mito + HCO3_Mito => WATER + CARBON-DIOXIDE_Mito
508. RXN0-5224_Plas: HCO3_Plas + PROTON_Plas => WATER + CARBON-DIOXIDE_Plas
509. RXN0-6377-(NADP)_Plas: 5 PROTON_Plas + 3 NADPH_Plas + NITRITE_Plas => AMMONIUM_Plas + 2 WATER + 3 NADP_Plas
510. RXN0-882_Plas: PROTON_Plas + 2C-METH-D-ERYTHRITOL-CYCLODIPHOSPHATE_Plas + 2 Reduced-ferredoxins_Plas => HYDROXY-METHYL-BUTENYL-DIP_Plas + WATER + 2 Oxidized-ferredoxins_Plas
511. RXN0-884-(NADP)_Plas: PROTON_Plas + NADPH_Plas + HYDROXY-METHYL-BUTENYL-DIP_Plas <=> WATER + NADP_Plas + CPD-4211_Plas
512. RXN1F-10_Plas: PROTON_Plas + MONO-VINYL-PROTOCHLOROPHYLLIDE-A_Plas + NADPH_Plas => NADP_Plas + CHLOROPHYLLIDE-A_Plas
513. RXN1F-150_Plas: CPD1F-114_Plas => CPD1F-126_Plas
514. RXN1F-151_Plas: CPD1F-126_Plas => CPD1F-129_Plas
515. RXN1F-20_Plas: ATP_Plas + MG+2_Plas + WATER + PROTOPORPHYRIN_IX_Plas => 3 PROTON_Plas + ADP_Plas + MG-PROTOPORPHYRIN_Plas + Pi_Plas
516. RXN1F-72_Plas: PROTON_Plas + DIVINYL-PROTOCHLOROPHYLLIDE-A_Plas + NADPH_Plas => NADP_Plas + MONO-VINYL-PROTOCHLOROPHYLLIDE-A_Plas
517. RXN66-281-(NADP)_Plas: PPI_Plas + SQUALENE_Plas + NADP_Plas <=> PROTON_Plas + NADPH_Plas + CPD-465_Plas
518. RXN66-3_Cyto: WATER + ACETALD_Cyto + NAD_Cyto => 2 PROTON_Cyto + ACET_Cyto + NADH_Cyto
519. RXN66-3_Mito: NAD_Mito + ACETALD_Mito + WATER => 2 PROTON_Mito + ACET_Mito + NADH_Mito
520. RXN66-3_Plas: WATER + ACETALD_Plas + NADP_Plas => 2 PROTON_Plas + NADPH_Plas + ACET_Plas
521. RXNARA-8002_Plas: CPD-464_Plas => PPI_Plas + CPD-12321_Plas
522. RXNQT-4141_Cyto: Pi_Cyto + GDP-L-GALACTOSE_Cyto => GDP_Cyto + PROTON_Cyto + CPDQT-4_Cyto
523. RXNQT-4142_Cyto: WATER + CPDQT-4_Cyto => Pi_Cyto + L-GALACTOSE_Cyto
524. RXNQT-4191_Cyto: WATER + THIAMINE-P_Cyto => Pi_Cyto + THIAMINE_Cyto
525. RXNQT-4300_Cyto: CYS_Cyto + GLY_Cyto + NAD_Cyto => CPDQT-400_Cyto + 3 WATER + L-ALPHA-ALANINE_Cyto + NIACINAMIDE_Cyto
526. RXNQT-4301_Cyto: CPDQT-400_Cyto + WATER => CARBON-DIOXIDE_Cyto + AMP_Cyto + PROTON_Cyto + THZ-P_Cyto
527. S-ADENMETSYN-RXN_Cyto: ATP_Cyto + WATER + MET_Cyto => Pi_Cyto + S-ADENOSYLMETHIONINE_Cyto + PPI_Cyto
528. SAICARSYN-RXN_Cyto: L-ASPARTATE_Cyto + ATP_Cyto + PHOSPHORIBOSYL-CARBOXY-AMINOIMIDAZOLE_Cyto => Pi_Cyto + PROTON_Cyto + P-RIBOSYL-4-SUCCCARB-AMINOIMIDAZOLE_Cyto + ADP_Cyto
529. SEDOBISALDOL-RXN_Cyto: ERYTHROSE-4P_Cyto + DIHYDROXY-ACETONE-PHOSPHATE_Cyto <=> D-SEDOHEPTULOSE-1-7-P2_Cyto
530. SEDOBISALDOL-RXN_Plas: ERYTHROSE-4P_Plas + DIHYDROXY-ACETONE-PHOSPHATE_Plas <=> D-SEDOHEPTULOSE-1-7-P2_Plas
531. SEDOHEPTULOSE-BISPHOSPHATASE-RXN_Cyto: WATER + D-SEDOHEPTULOSE-1-7-P2_Cyto => Pi_Cyto + D-SEDOHEPTULOSE-7-P_Cyto
532. SERINE--PYRUVATE-AMINOTRANSFERASE-RXN_Mito: SER_Mito + PYRUVATE_Mito <=> L-ALPHA-ALANINE_Mito + OH-PYR_Mito
533. SERINE-O-ACETTRAN-RXN_Cyto: ACETYL-COA_Cyto + SER_Cyto => CO-A_Cyto + ACETYLSERINE_Cyto
534. SER_Mito_tx: SER_Cyto <=> SER_Mito
535. SER_bm_tx: x_SER <=> SER_Cyto
536. SHIKIMATE-KINASE-RXN_Plas: SHIKIMATE_Plas + ATP_Plas => PROTON_Plas + ADP_Plas + SHIKIMATE-5P_Plas
537. SPONTPRO-RXN_Cyto: WATER + PROTON_Cyto + L-DELTA1-PYRROLINE_5-CARBOXYLATE_Cyto <=> L-GLUTAMATE_GAMMA-SEMIALDEHYDE_Cyto
538. SPONTPRO-RXN_Mito: L-GLUTAMATE_GAMMA-SEMIALDEHYDE_Mito <=> WATER + PROTON_Mito + L-DELTA1-PYRROLINE_5-CARBOXYLATE_Mito
539. SPONTPRO-RXN_Plas: WATER + PROTON_Plas + L-DELTA1-PYRROLINE_5-CARBOXYLATE_Plas <=> L-GLUTAMATE_GAMMA-SEMIALDEHYDE_Plas
540. SUCCCOASYN-RXN_Mito: Pi_Mito + ADP_Mito + SUC-COA_Mito => SUC_Mito + ATP_Mito + CO-A_Mito
541. SUCCINATE--COA-LIGASE-GDP-FORMING-RXN_Cyto: CO-A_Cyto + GTP_Cyto + SUC_Cyto => Pi_Cyto + SUC-COA_Cyto + GDP_Cyto
542. SUCCINATE-SEMIALDEHYDE-DEHYDROGENASE-RXN_Mito: SUCC-S-ALD_Mito + NAD_Mito + WATER => 2 PROTON_Mito + NADH_Mito + SUC_Mito
543. SUC_Mito_tx: 2 PROTON_Cyto + SUC_Cyto <=> 2 PROTON_Mito + SUC_Mito
544. SUC_Pero_tx: SUC_Cyto <=> SUC_Pero
545. SULFATE-ADENYLYLTRANS-RXN_Plas: ATP_Plas + SULFATE_Plas + PROTON_Plas => PPI_Plas + APS_Plas
546. SULFATE_Cyto_tx: ATP_Cyto + x_SULFATE + WATER => Pi_Cyto + PROTON_Cyto + ADP_Cyto + SULFATE_Cyto
547. SULFATE_Plas_tx: SULFATE_Cyto <=> SULFATE_Plas
548. SULFITE-REDUCT-RXN_Plas: 5 PROTON_Plas + 3 NADPH_Plas + SO3_Plas => 3 WATER + HS_Plas + 3 NADP_Plas
549. SULFITE-REDUCTASE-FERREDOXIN-RXN_Plas: 8 PROTON_Plas + SO3_Plas + 6 Reduced-ferredoxins_Plas => 3 WATER + HS_Plas + 6 Oxidized-ferredoxins_Plas
550. SUPEROX-DISMUT-RXN_Plas: 2 PROTON_Plas + 2 SUPER-OXIDE_Plas => OXYGEN-MOLECULE_Plas + HYDROGEN-PEROXIDE_Plas
551. TAG_bm_tx: x_TAG <=> TAG_Cyto
552. TAG_synthesis_Cyto: GLYCEROL-3P_Cyto + 3 ATP_Cyto + 3 PALMITATE_Cyto => TAG_Cyto + Pi_Cyto + 3 AMP_Cyto + 3 PPI_Cyto
553. THI-P-SYN-RXN_Cyto: THZ-P_Cyto + PROTON_Cyto + AMINO-HYDROXYMETHYL-METHYLPYRIMIDINE-PP_Cyto => THIAMINE-P_Cyto + PPI_Cyto
554. THIAMIN-PYROPHOSPHOKINASE-RXN_Cyto: THIAMINE_Cyto + ATP_Cyto => THIAMINE-PYROPHOSPHATE_Cyto + AMP_Cyto + PROTON_Cyto
555. THIOREDOXIN-REDUCT-NADPH-RXN_Cyto: NADPH_Cyto + Ox-Thioredoxin_Cyto + PROTON_Cyto => NADP_Cyto + Red-Thioredoxin_Cyto
556. THIOREDOXIN-REDUCT-NADPH-RXN_Plas: PROTON_Plas + Ox-Thioredoxin_Plas + NADPH_Plas => Red-Thioredoxin_Plas + NADP_Plas
557. THREDEHYD-RXN_Cyto: THR_Cyto => AMMONIUM_Cyto + 2-OXOBUTANOATE_Cyto
558. THREDEHYD-RXN_Mito: THR_Mito => AMMONIUM_Mito + 2-OXOBUTANOATE_Mito
559. THREONINE-ALDOLASE-RXN_Cyto: THR_Cyto => GLY_Cyto + ACETALD_Cyto
560. THRESYN-RXN_Cyto: WATER + O-PHOSPHO-L-HOMOSERINE_Cyto => Pi_Cyto + THR_Cyto
561. THR_bm_tx: x_THR <=> THR_Cyto
562. THYMIDYLATESYN-RXN_Cyto: DUMP_Cyto + METHYLENE-THF_Cyto => TMP_Cyto + DIHYDROFOLATE_Cyto
563. TMP_bm_tx: x_TMP <=> TMP_Cyto
564. TOCOPHEROL-O-METHYLTRANSFERASE-RXN_Plas: S-ADENOSYLMETHIONINE_Plas + GAMA-TOCOPHEROL_Plas => PROTON_Plas + ALPHA-TOCOPHEROL_Plas + ADENOSYL-HOMO-CYS_Plas
565. TRANS-RXN0-277_Mito: NADP_Mito + NADH_Mito => NAD_Mito + NADPH_Mito
566. TRANSALDOL-RXN_Cyto: ERYTHROSE-4P_Cyto + FRUCTOSE-6P_Cyto <=> GAP_Cyto + D-SEDOHEPTULOSE-7-P_Cyto
567. TRANSALDOL-RXN_Plas: FRUCTOSE-6P_Plas + ERYTHROSE-4P_Plas <=> D-SEDOHEPTULOSE-7-P_Plas + GAP_Plas
568. TREHALOSE6PSYN-RXN_Cyto: UDP-GLUCOSE_Cyto + GLC-6-P_Cyto => PROTON_Cyto + TREHALOSE-6P_Cyto + UDP_Cyto
569. TREHALOSEPHOSPHA-RXN_Cyto: WATER + TREHALOSE-6P_Cyto => Pi_Cyto + TREHALOSE_Cyto
570. TREHALOSE_bm_tx: x_TREHALOSE <=> TREHALOSE_Cyto
571. TRIOSEPISOMERIZATION-RXN_Cyto: GAP_Cyto <=> DIHYDROXY-ACETONE-PHOSPHATE_Cyto
572. TRIOSEPISOMERIZATION-RXN_Mito: GAP_Mito <=> DIHYDROXY-ACETONE-PHOSPHATE_Mito
573. TRIOSEPISOMERIZATION-RXN_Plas: GAP_Plas <=> DIHYDROXY-ACETONE-PHOSPHATE_Plas
574. TRP_bm_tx: x_TRP <=> TRP_Cyto
575. TRYPSYN-RXN_Cyto: INDOLE-3-GLYCEROL-P_Cyto + SER_Cyto => WATER + GAP_Cyto + TRP_Cyto
576. TYROSINE-AMINOTRANSFERASE-RXN_Plas: TYR_Plas + 2-KETOGLUTARATE_Plas <=> GLT_Plas + P-HYDROXY-PHENYLPYRUVATE_Plas
577. TYR_Plas_tx: TYR_Cyto <=> TYR_Plas
578. TYR_bm_tx: x_TYR <=> TYR_Cyto
579. UDPGLUCEPIM-RXN_Cyto: UDP-GLUCOSE_Cyto <=> UDP-GALACTOSE_Cyto
580. UDPKIN-RXN_Cyto: UDP_Cyto + ATP_Cyto => ADP_Cyto + UTP_Cyto
581. UDPREDUCT-RXN_Cyto: Red-Thioredoxin_Cyto + UDP_Cyto => WATER + Ox-Thioredoxin_Cyto + DUDP_Cyto
582. UMPKI-RXN_Cyto: UMP_Cyto + ATP_Cyto => UDP_Cyto + ADP_Cyto
583. UMP_bm_tx: x_UMP <=> UMP_Cyto
584. UREASE-RXN_Mito: WATER + 2 PROTON_Mito + UREA_Mito => 2 AMMONIUM_Mito + CARBON-DIOXIDE_Mito
585. UREASE-RXN_Pero: WATER + UREA_Pero + 2 PROTON_Pero => CARBON-DIOXIDE_Pero + 2 AMMONIUM_Pero
586. UREA_Mito_tx: UREA_Cyto <=> UREA_Mito
587. UREA_Pero_tx: UREA_Cyto <=> UREA_Pero
588. UROGENDECARBOX-RXN_Plas: 4 PROTON_Plas + UROPORPHYRINOGEN-III_Plas => 4 CARBON-DIOXIDE_Plas + COPROPORPHYRINOGEN_III_Plas
589. UROGENIIISYN-RXN_Plas: HYDROXYMETHYLBILANE_Plas => WATER + UROPORPHYRINOGEN-III_Plas
590. UTP_bm_tx: x_UTP <=> UTP_Cyto
591. VAL_Plas_tx: VAL_Cyto <=> VAL_Plas
592. VAL_bm_tx: x_VAL <=> VAL_Cyto
593. WATER_Cyto_tx: x_WATER <=> WATER
594. XYLULOSE-5-PHOSPHATE_Plas_tx: XYLULOSE-5-PHOSPHATE_Cyto + Pi_Plas <=> Pi_Cyto + XYLULOSE-5-PHOSPHATE_Plas
595. linolenate_synthesis_rxn_Plas: 3 PROTON_Plas + 8 ATP_Plas + 16 NADPH_Plas + 9 ACETYL-COA_Plas + WATER => 9 CO-A_Plas + 8 ADP_Plas + 16 NADP_Plas + LINOLEIC_ACID_Plas + 8 Pi_Plas
596. palmitate_synthesis_rxn_Plas: 6 PROTON_Plas + 7 ATP_Plas + 14 NADPH_Plas + 8 ACETYL-COA_Plas + WATER => 8 CO-A_Plas + PALMITATE_Plas + 7 ADP_Plas + 14 NADP_Plas + 7 Pi_Plas

This is Villanova2017 - Mixotrophic metabolism in the model diatom Phaeodactylum tricornutum (BioModels MODEL2102080001).



Genome-scale metabolic model of Phaeodactylum tricornutum
Publication: Investigating mixotrophic metabolism in the model diatom Phaeodactylum tricornutum | Valeria Villanova, Antonio Emidio Fortunato, Dipali Singh, Davide Dal Bo, Melissa Conte, Toshihiro Obata, Juliette Jouhet, Alisdair R. Fernie, Eric Marechal, Angela Falciatore, Julien Pagliardini, Adeline Le Monnier, Mark Poolman, Gilles Curien, Dimitris Petroutsos, Giovanni Finazzi | Philosophical Transactions of the Royal Society B: Biological Sciences , 7/ 2017 , Volume 372 , Issue 1728 , pages: 20160404 , DOI: 10.1098/rstb.2016.0404 (part 3 of 3)